Pathway: phospholipid metabolism
Organism: Streptococcus equi subsp. equi (strain 4047)

Class: Lipid metabolism

Member: Phosphate acyltransferase, gene plsX (SEQ_0023), UniProt C0MAG0, EC 2.3.1.274
  a fatty acyl-[ACP] + phosphate = an acyl phosphate + holo-[ACP] [RHEA:42292]
  Location: Cytoplasm
  Evidence for the pathway: by sequence model
Member: Glycerol-3-phosphate acyltransferase, gene plsY (SEQ_1341), UniProt C0M7J7, EC 2.3.1.275
  an acyl phosphate + sn-glycerol 3-phosphate = a 1-acyl-sn-glycero-3-phosphate + phosphate [RHEA:34075]
  Location: Cell membrane; Multi-pass membrane protein
  Evidence for the pathway: by sequence model
